nad and nadp biosynthesis in an organism that the file does not name
Subsystem of OptFlux repository model iSR432, a genome-scale metabolic model of an organism that the file does not name. It holds 8 reactions.

1. NADkinase, EC 2.7.1.23
   ATP C10H12N5O13P3 + Nicotinamide adenine dinucleotide → ADP C10H12N5O10P2 + H+ + Nicotinamide adenine dinucleotide phosphate  (cytosol)

2. L-aspartateoxidase, EC 1.4.3.16
   asp-L + Fumarate → Iminoaspartate + Succinate  (cytosol)

3. quinolinatesynthase, EC 4.1.99.-
   Dihydroxyacetone phosphate + Iminoaspartate → H+ + 2 H2O + Phosphate + Quinolinate  (cytosol)

4. nicotinate-nucleotidediphosphorylase(carboxylating), EC 2.4.2.19
   2 H+ + 5-Phospho-alpha-D-ribose 1-diphosphate + Quinolinate → CO2 + Nicotinate D-ribonucleotide + Diphosphate  (cytosol)

5. nicotinate-nucleotideadenylyltransferase, EC 2.7.7.18
   ATP C10H12N5O13P3 + H+ + Nicotinate D-ribonucleotide ⇌ Deamino-NAD+ + Diphosphate  (cytosol)

6. NADsynthase(nh3), EC 6.3.1.5
   ATP C10H12N5O13P3 + Deamino-NAD+ + Ammonium → AMP C10H12N5O7P + H+ + Nicotinamide adenine dinucleotide + Diphosphate  (cytosol)

7. nicotinamidase, EC 3.5.1.19
   H2O + Nicotinamide → Nicotinate + Ammonium  (cytosol)

8. NAPRTase, EC 2.4.2.11
   H+ + Nicotinate + 5-Phospho-alpha-D-ribose 1-diphosphate → Nicotinate D-ribonucleotide + Diphosphate  (cytosol)